An enzyme

Reaction
  UDP-alpha-D-xylose + an anthocyanidin 3-O-beta-D-glucoside = UDP + an anthocyanidin 3-O-beta-D-sambubioside

Reactions in KEGG
  UDP-D-xylose + Anthocyanidin 3-O-beta-D-glucoside <=> UDP + Anthocyanidin 3-O-beta-D-sambubioside (R10256)
  Pelargonidin 3-O-glucoside + UDP-D-xylose <=> Pelargonidin 3-O-beta-D-sambubioside + UDP (R10290)
  Cyanidin 3-O-glucoside + UDP-D-xylose <=> Cyanidin 3-O-beta-D-sambubioside + UDP (R10291)
  Delphinidin 3-O-glucoside + UDP-D-xylose <=> Delphinidin 3-O-beta-D-sambubioside + UDP (R10292)

Substrates
  UDP-alpha-D-xylose; anthocyanidin 3-O-beta-D-glucoside

Products
  UDP; anthocyanidin 3-O-beta-D-sambubioside

Pathways
  Anthocyanin biosynthesis (map00942)

This enzyme is anthocyanidin 3-O-glucoside 2'''-O-xylosyltransferase.
EC 2.4.2.51
Class: Transferases > Glycosyltransferases > Pentosyltransferases
Systematic name: UDP-alpha-D-xylose:anthocyanidin-3-O-beta-D-glucoside 2'''-O-xylosyltransferase
Also called: uridine 5'-diphosphate-xylose:anthocyanidin 3-O-glucose-xylosyltransferase; UGT79B1

Comment
  Isolated from the plants Matthiola incana (stock) [1] and Arabidopsis thaliana (mouse-eared cress) [2]. The enzyme has similar activity with the 3-glucosides of pelargonidin, cyanidin, delphinidin, quercetin and kaempferol as well as with cyanidin 3-O-rhamnosyl-(1->6)-glucoside and cyanidin 3-O-(6-acylglucoside). There is no activity with other UDP-sugars or with cyanidin 3,5-diglucoside.

Orthologs
  anthocyanidin 3-O-glucoside 2'''-O-xylosyltransferase (UGT79B1, K17193): Arabidopsis UF3GT

History
  EC 2.4.2.51 created 2013

References
  Teusch M. Uridine 5'-diphosphate-xylose: anthocyanidin 3-O-glucose-xylosyltransferase from  petals of Matthiola incana R.Br. Planta 169:559-63 (1986) PMID:24232765
  Yonekura-Sakakibara K et al. Two glycosyltransferases involved in anthocyanin modification delineated by transcriptome independent component analysis in Arabidopsis thaliana. Plant J 69:154-67 (2012) PMID:21899608
